superpathway of heme b biosynthesis from glycine

Organisms with evidence: Homo sapiens, Cereibacter sphaeroides, Rhodobacter capsulatus, Escherichia coli str. K-12 substr. MG1655, Arabidopsis thaliana, Nicotiana tabacum, Mus musculus, Bacillus subtilis subsp. subtilis str. 168, Glycine max, Synechocystis sp. PCC 6803
Source: MetaCyc

Identifier: PWY-5920
Pathway class: Heme b Biosynthesis
Sub-pathways: heme b biosynthesis I (aerobic); tetrapyrrole biosynthesis II (from glycine)
Linked pathways: glycine -> Glycine Biosynthesis
Expected taxonomic range: Alveolata; Euglenozoa; Pseudomonadota; Metazoa; Fungi
Key reactions: coproporphyrinogen III oxidase

Reaction steps:
1. H+ + glycine + succinyl-CoA => CO2 + coenzyme A + 5-aminolevulinate (EC 2.3.1.37; 5-AMINOLEVULINIC-ACID-SYNTHASE-RXN)
   enzyme: 5-aminolevulinate synthase [Homo sapiens], encoded by ALAS1 (OK/SW-cl.121), ALAS2 (P22557); located in mitochondrion
   enzyme: 5-aminolevulinate synthase, gene not recorded (protein 5-aminolevulinate synthase subunit); cofactors: pyridoxal 5'-phosphate; inhibited by aminomalonate (competitive), heme b (noncompetitive), iodoacetamide, N-ethylmaleimide, diethylpyrocarbonate, diacetyl
   enzyme: 5-aminolevulinate synthase [Cereibacter sphaeroides], encoded by hemT (RHOS4_30750), hemA
   enzyme: 5-aminolevulinate synthase, encoded by ORF34 (Q52V68); cofactors: pyridoxal 5'-phosphate
2. 2 5-aminolevulinate => H+ + 2 H2O + porphobilinogen (EC 4.2.1.24; PORPHOBILSYNTH-RXN)
   enzyme: porphobilinogen synthase [Homo sapiens], encoded by ALAD (P13716)
   enzyme: porphobilinogen synthase [Rhodobacter capsulatus], encoded by hemB (P42504)
   enzyme: porphobilinogen synthase, gene not recorded (protein δ-aminolevulinate dehydratase subunit); activated by ammonium (allosteric), K+ (allosteric), Li+ (allosteric), Rb+ (allosteric); inhibited by Mn2+, heme b, p-chloromercuribenzoate, hydrogen cyanide (competitive), pyridoxamine, pyridoxal 5'-phosphate (noncompetitive), pyridoxal, Mg2+, protoporphyrin IX
   enzyme: porphobilinogen synthase [Escherichia coli], encoded by hemB (b0369); cofactors: Zn2+; inhibited by o-phenanthroline, Mg2+; located in cytosol
   enzyme: porphobilinogen synthase [Cereibacter sphaeroides], encoded by hemB
3. 4 porphobilinogen + H2O => preuroporphyrinogen + 4 ammonium (EC 2.5.1.61; OHMETHYLBILANESYN-RXN)
   enzyme: hydroxymethylbilane synthase [Escherichia coli], encoded by hemC (b3805); cofactors: dipyrromethane cofactor; inhibited by pyridoxal 5'-phosphate, sodium tetrahydridoborate; located in cytosol
   enzyme: porphobilinogen deaminase [Arabidopsis thaliana], encoded by HEMC (At5g08280); cofactors: dipyrromethane cofactor; inhibited by Co2+, Zn2+, Ag+, Hg2+, hydroxylamine, Na+, 2-bromoporphobilinogen (competitive), ammonia, K+, Cd2+; located in chloroplast
   enzyme: porphobilinogen deaminase, gene not recorded; inhibited by I2, p-chloromercuribenzoate, Hg2+, N-ethylmaleimide
   enzyme: porphobilinogen deaminase [Homo sapiens], encoded by HMBS (P08397)
   enzyme: porphobilinogen deaminase [Cereibacter sphaeroides], encoded by hemC
4. preuroporphyrinogen => uroporphyrinogen-III + H2O (EC 4.2.1.75; UROGENIIISYN-RXN)
   enzyme: uroporphyrinogen III cosynthetase, gene not recorded; inhibited by sodium chloride, potassium chloride, Mg2+, sodium sulfate, ammonium chloride
   enzyme: uroporphyrinogen-III synthase [Escherichia coli], encoded by hemD (b3804); located in cytosol
   enzyme: uroporphyrinogen III synthase [Arabidopsis thaliana], encoded by AT2G26540 (At2g26540); located in chloroplast
   enzyme: uroporphyrinogen III synthase, gene not recorded
   enzyme: uroporphyrinogen-III synthase [Homo sapiens], encoded by UROS (P10746)
5. uroporphyrinogen-III + 4 H+ => coproporphyrinogen III + 4 CO2 (EC 4.1.1.37; UROGENDECARBOX-RXN)
   enzyme: uroporphyrinogen decarboxylase [Escherichia coli], encoded by hemE (b3997); located in cytosol
   enzyme: uroporphyrinogen decarboxylase [Homo sapiens], encoded by UROD (P06132)
   enzyme: uroporphyrinogen decarboxylase, gene not recorded; inhibited by N-ethylmaleimide, coproporphyrin I, uroporphyrin III, Cu2+, uroporphyrin I, Hg2+, porphobilinogen, phenylglyoxal, coproporphyrin III, iodoacetamide, haematoporphyrin IX
   enzyme: uroporphyrinogen decarboxylase [Nicotiana tabacum], encoded by UROD (Q42967); located in chloroplast stroma
   enzyme: uroporphyrinogen-III decarboxylase [Mus musculus], encoded by Urod (P70697)
   enzyme: uroporphyrinogen III decarboxylase [Bacillus subtilis], encoded by hemE (BSU10120); located in cytosol
   enzyme: uroporphyrinogen decarboxylase [Cereibacter sphaeroides], encoded by hemE
6. coproporphyrinogen III + oxygen + 2 H+ => protoporphyrinogen IX + 2 CO2 + 2 H2O (EC 1.3.3.3; RXN0-1461)
   enzyme: coproporphyrinogen III oxidase [Escherichia coli], encoded by hemF (b2436); cofactors: Mn2+; inhibited by protoporphyrin IX; located in cytosol
   enzyme: coproporphyrinogen III oxidase [Glycine max], encoded by CPO (P35055)
   enzyme: coproporphyrinogen III oxidase, gene not recorded
   enzyme: coproporphyrinogen III oxidase [Arabidopsis thaliana], encoded by HEMF1 (At1g03475); located in plastid
   enzyme: coproporphyrinogen-III oxidase [Homo sapiens], encoded by CPOX (P36551); located in mitochondrion
   enzyme: coproporphyrinogen III oxidase [Cereibacter sphaeroides], encoded by hemF; located in cytosol
7. protoporphyrinogen IX + 3 oxygen => protoporphyrin IX + 3 hydrogen peroxide (EC 1.3.3.4; PROTOPORGENOXI-RXN)
   enzyme: protoporphyrinogen IX oxidase [Nicotiana tabacum], encoded by PPXII (O24164); inhibited by acifluorfen; located in mitochondrion
   enzyme: protoporphyrinogen oxidase [Synechocystis sp. PCC 6803], encoded by hemJ (slr1790)
   enzyme: protoporphyrinogen oxidase [Homo sapiens], encoded by PPOX (P50336); cofactors: FAD; inhibited by acifluorfen; located in mitochondrion
   enzyme: protoporphyrinogen oxidase [Arabidopsis thaliana], encoded by PPOX (At4g01690); inhibited by acifluorfen
   enzyme: protoporphyrinogen oxidase [Escherichia coli], encoded by hemG (b3850); located in cytosol, membrane
8. protoporphyrin IX + Fe2+ <=> protoheme + 2 H+ (EC 4.98.1.1; PROTOHEMEFERROCHELAT-RXN)
   enzyme: deferrochelatase [Escherichia coli], encoded by yfeX (b2431); located in cytosol
   enzyme: ferrochelatase [Escherichia coli], encoded by hemH (b0475); located in cytosol
   enzyme: deferrochelatase [Escherichia coli], encoded by efeB (b1019); located in periplasm (sensu Gram-negative Bacteria), cytosol
   enzyme: ferrochelatase [Homo sapiens], encoded by FECH (P22830); located in mitochondrion
   enzyme: ferrochelatase [Cereibacter sphaeroides], encoded by hemH; located in membrane
   enzyme: ferrochelatase [Synechocystis sp. PCC 6803], encoded by hemH

Genes (28): ALAS1, hemT, ORF34, ALAS2, hemA, ALAD, hemB, hemC, HEMC, HMBS, hemD, AT2G26540, UROS, hemE, UROD, Urod, hemF, CPO, HEMF1, CPOX, PPXII, hemJ, PPOX, hemG, yfeX, hemH, efeB, FECH
